Lipid IV(A) biosynthesis in Pseudoalteromonas translucida (strain TAC 125)

Class: Glycolipid biosynthesis

Sub-pathway: lipid IV(A) from (3R)-3-hydroxytetradecanoyl-[acyl-carrier-protein] and UDP-N-acetyl-alpha-D-glucosamine
Step 2 of 6: UDP-3-O-acyl-N-acetylglucosamine deacetylase, gene lpxC (PSHAa2498), UniProt Q3IFY6, EC 3.5.1.108
  a UDP-3-O-[(3R)-3-hydroxyacyl]-N-acetyl-alpha-D-glucosamine + H2O = a UDP-3-O-[(3R)-3-hydroxyacyl]-alpha-D-glucosamine + acetate [RHEA:67816]
  Cofactors: Zn(2+)
  Function: Catalyzes the hydrolysis of UDP-3-O-myristoyl-N-acetylglucosamine to form UDP-3-O-myristoylglucosamine and acetate, the committed step in lipid A biosynthesis.
  Evidence for the pathway: by sequence model
Step 6 of 6: Tetraacyldisaccharide 4'-kinase, gene lpxK (PSHAa1660), UniProt Q3IGX6, EC 2.7.1.130
  a lipid A disaccharide + ATP = a lipid IVA + ADP + H(+) [RHEA:67840]
  Function: Transfers the gamma-phosphate of ATP to the 4'-position of a tetraacyldisaccharide 1-phosphate intermediate (termed DS-1-P) to form tetraacyldisaccharide 1,4'-bis-phosphate (lipid IVA).
  Evidence for the pathway: by sequence model
